# THUMPD3
Organism: Homo sapiens
Identifier: Q9BV44
Protein name: tRNA (guanine(6)-N(2))-methyltransferase THUMP3

Regulation collected from pathway and interaction resources:
1. Binding partners, no direction known: NAA38 [HPRD, SPIKE; PMID 15231747, 17145710]; TRMT112 [HINT, HuRI, IntAct; PMID 33961781, 34948388, 32296183]

Intercellular roles and location: intracellular